ATXN1L: pathway-derived functional interactions
Reactome functional interaction network. Organism: Homo sapiens.

- ATXN1L is acted on by [expression control] ATF3.